Pathway: ethanolamine degradation
Organism: Escherichia coli (strain ATCC 8739 / DSM 1576 / NBRC 3972 / NCIMB 8545 / WDCM 00012 / Crooks)

Class: Amine and polyamine degradation

Member: Ethanolamine ammonia-lyase small subunit, gene eutC (EcolC_1239), UniProt B1IWM2, EC 4.3.1.7
  ethanolamine = acetaldehyde + NH4(+) [RHEA:15313]
  Cofactors: adenosylcob(III)alamin
  Location: Bacterial microcompartment
  Function: Catalyzes the deamination of various vicinal amino-alcohols to oxo compounds. Allows this organism to utilize ethanolamine as the sole source of nitrogen and carbon in the presence of external vitamin B12.
  Evidence for the pathway: by sequence model
